# RSC2 regulon

Organism: Saccharomyces cerevisiae S288c
Source: YEASTRACT+
Targets: 743 genes: 0 with DNA binding evidence, 743 with expression evidence, 0 with both
Sign: positive means that the factor raises the gene's expression

Microarray analysis - WT vs TF Deletion (indirect evidence; Reimand 2010, PMID 20385592). Strain BY4741; S288C; R1158. Condition: Standard YPD conditions Dataset ewxtracted from The Longhorn Array Database (LAD). Transcription factor gene deletion. Genes negatively regulated (278):
SEO1, YBR090C, PHO5, CBP6, IRA1, YSW1, ICS2, EHT1, FZO1, YPC1, MSI1, DUR12, PRP5, MTC4, POP4, MRPL37, YBR292C, SUL1, YCL076W, YCL065W, YCL042W, BIK1, AGP1, CIT2, PET18,
MAK31, SNT1, YCR041W, TAF2, YDL162C, DHH1, CDC53, NSE4, QRI1, DUN1, RAM1, AHK1, YDL057W, NPC2, MTF2, YDL041W, GPR1, YDL026W, RPN4, CDC7, SLX5, YDL011C, ATP16, RMD1, MAF1,
RSM10, HEM13, ARP10, ECM18, ARO1, RGP1, HPR1, SAC3, SEC7, SDH4, SPC19, EBS1, MSS4, PCF11, PAM1, YAP6, DIN7, XRS2, SNX41, YDR442W, PKH3, YDR467C, JIP4, PKH1, LCD1,
YDR514C, SPS2, HLR1, APA2, KRE28, FIT1, PAD1, RMD6, RML2, YEL023C, FMP52, HVG1, YER079W, AIM11, SNO3, SWP82, GAT1, YFL019C, LPD1, HSP12, YFL012W, HXT10, MIC19, AIP5, ULI1,
SAP155, MNT2, ZRT1, DOC1, OST5, BOL2, MND1, TOS3, ITC1, SNT2, LSG1, SPC105, YGL088W, MPC1, YGL069C, PUS2, PKP2, YGL042C, PRP18, IMO32, GSC2, YGR039W, YGR064W, ENV11, YGR073C,
PRP31, GTF1, CLD1, RTS3, QCR9, YHB1, MIC26, YOR1, MAL12, RPS27B, YHI9, PIH1, COX6, MED6, RRP3, HXT4, HXT1, YHR095W, BIG1, SPL2, ARO9, MRPL6, LAM1, PEX18, CTR2,
KOG1, YIL102C, XBP1, SEC6, SNP1, BET1, MSL1, HYR1, PAU15, YJL211C, SYS1, LSM8, BNA1, POL32, BNA2, YJR087W, YJR098C, ABM1, SGM1, YJR157W, HXT16, SOR1, EAP1, ACP1, COY1,
CWP1, RRP14, MET14, PAP1, FPT1, DBP7, MRS4, GLG1, PTR2, VPS13, RIX7, COX12, AFB1, YLR041W, FYV7, XYL2, ACE2, TIS11, YLR156W, YLR159W, YLR161W, UPS2, UPS1, HMX1, HRD3,
GSY2, YLR297W, TMA10, ATG33, COX8, SKI2, GAG1, SIR3, NDI1, TSL1, MSS1, RCH1, AEP1, YMR090W, GAT2, HOR7, SAP30, SNO2, TRF5, BOR1, YNL208W, YNL194C, YGP1, YNL134C, IDH1,
PBI2, IDP3, LST8, MRP7, CIT1, GRE2, YOL150C, ATG34, DDR2, TIR4, SLD7, EFT1, PNO1, MPC54, MPD1, YOR289W, YOR343C, CIR2, ALD4, FIT2, YOR389W, YPL278C, ATG41, OYE3, BEM4,
PEP4, ALD6, YPL025C, HST2, YPR003C, ATG11, RGC1, GPH1, SEC23, CNE1, GIP4, DRS2, SEA4, MRX3, MRP21, PRX1, COR1, ECM13, SHE1, NTH2, RER2, UGA2, GRX7, ZTA1, REG2,
DPB11, NET1, YKR104W

Microarray analysis - WT vs TF Deletion (indirect evidence; Reimand 2010, PMID 20385592). Strain BY4741; S288C; R1158. Condition: Standard YPD conditions Dataset ewxtracted from The Longhorn Array Database (LAD). Transcription factor gene deletion. Genes positively regulated (465):
YBR089W, CDC28, TYR1, PEX32, RPS6B, GDT1, RPS9B, MED8, YBR220C, PDB1, GPX2, RRT2, HIS7, ARO4, CHA1, KTA1, CDC10, YCR023C, YIH1, TAH1, BUD31, CPR4, PHO13, SSB1, GCS1,
GGC1, DLD2, BPL1, GET3, RPL13A, MDH3, ARP2, GCV1, EMC10, PDC2, ILT1, TAF10, RAV2, GTB1, RTN1, CIA1, YDR274C, DPP1, SRP101, DPL1, SWA2, GPI8, TRR1, FRQ1, BNA7,
GPI17, RPS17B, RPS18A, HEH2, MFA1, RAD23, BUD16, NTF2, TPA1, CEM1, ALD5, AST2, RPS8B, RPS26B, GDI1, YFL068W, EMP47, OTU1, STE2, FRS2, VTC2, UBP6, IOC3, CSS2, BNA6,
HXK2, TAN1, EMC4, VRG4, COQ8, MMS2, NPY1, PYC1, YGL039W, OCH1, AGA2, CKB1, KAP122, THG1, RPS25A, POP6, YGR111W, YGR137W, MSM1, RBG2, ERG1, YGR176W, ATF2, RNR4, TIM13,
SER2, ZPR1, TNA1, APL6, CAB4, CWC22, PAU12, YHL050C, EFM1, RPL8A, GOS1, GPA1, ARG4, THR1, CPR2, PAN5, EPT1, FUR1, NSG1, YCK1, CHS7, CRP1, MPC2, GND1, MNL1,
YHR214W-A, YHR217C, YHR219W, YIL174W, HIS5, YIL108W, MOB1, BMT5, KTR7, MMF1, DFG10, AGE2, CBR1, BAR1, ACO2, ELO1, YJL193W, ATP12, ERG20, LCB3, URA2, LSM1, PHS1, AVT1, YJR015W,
ILV3, CCT5, HAM1, YUH1, TDA4, ILM1, YJR124C, VPS70, EFM3, MNS1, TIM8, HMS2, BAT2, YKL223W, OXP1, SNU114, YKL147C, MRPL31, CMC1, PMU1, PGM1, AAT1, YJU3, RAM2, YKR018C,
SHB17, TVP38, GPI13, SSA2, DPS1, PSR1, RTT109, MEU1, YEH2, ADE16, MLH2, YLR036C, MLO50, IES3, SHM2, REX2, PER33, RFU1, SIC1, ALT1, GEP5, YLR101C, TML25, APC2, NHA1,
DPH6, ACF2, SPE4, RNH203, SEC10, RPS31, DPH5, TOS4, NMT1, ENT2, SEC13, YLR225C, BUR2, LIP2, CSC1, MAP1, SEC22, YLR269C, TAD3, YLR317W, NMA1, RPL26A, ILV5, RSC2, YLR358C,
VPS38, DCR2, CSR1, REH1, SEI1, URA4, SPP382, TDA5, FPR4, SST2, PDP3, GAB1, RSC9, PGA3, GTR1, ATR1, YML108W, GIM5, CFF1, CGI121, NDC1, UNG1, TAF11, AIM34, FMS1,
PEX12, CSM3, STV1, ARG7, UBX4, IRC21, SEC14, NAM7, VBA1, UTP15, ATP25, YMR099C, YKU80, EUC1, ADE17, DLT1, CIN4, RPL13B, LDO45, EAR1, HSC82, YMR187C, GYL1, PFK2, GAS3,
ERG8, UBP8, PEP5, RNA1, RPL20A, FAA4, RKR1, DSK2, PRM15, RIT1, NGL2, ABZ2, HER2, ADE4, ELP6, FET4, YMR324C, YNL338W, YNL337W, AAD14, PFA3, VNX1, ATP11, DAL82, SKP2,
HCH1, PRM1, PDR17, ORC5, LTO1, MPA43, CRS1, LAP3, KEX2, ADE12, ALG9, PPN2, SWT21, FMP41, CUZ1, NCS2, YNL109W, OCA1, RPS7B, TCB2, RPL9B, ALG11, LAP2, EFM6, PUB1,
ASI3, LRO1, PRP2, URK1, RCF2, PPG1, ABZ1, AGA1, BRE5, POP2, PUL4, COS10, ARG8, SMF1, MCH4, WSC3, RFC4, TRM10, HAL9, MPD2, ATG19, YOL075C, DSC2, HST1, RIB2,
MET22, CRT10, GPD2, ARG1, THI20, NGL1, MSE1, IFM1, TSR4, TLG2, MDM12, COQ10, CSI2, SGT2, CYC2, IRC23, SGT1, ATX2, DIA2, RKI1, MCA1, NPT1, STE4, YOR218C, STE13,
ODC2, WTM2, WTM1, MKK1, HES1, ABP140, ENV9, TRE2, GCD1, RIM20, FSH3, MUM3, MBF1, RPL20B, PRO2, TYE7, GDS1, SNX3, ATF1, FRE5, YOR385W, FEX1, YRF1-7, FEX2, SAM4,
MDL2, KAR9, KEL3, YPL245W, HUT1, YPL229W, LEA1, AFT2, RPL7B, YPL197C, MRN1, TRE1, SVS1, MKK2, TFB2, SSE1, MSD1, ELP4, MGR2, SSU1, ELP3, SEN54, GCR1, UBP16, TIM50,
YPL062W, KTR6, SRL4, SVL3, SWI1, TAF3, TFC8, SUT2, MRX21, CMR3, YPR014C, DSS4, TIP41, TIF5, THP3, YPR050C, TFB4, ARO7, YPR071W, NOT5, TKL1, ADE1, UIP3, MST28, YBL109W,
BNA4, YBL077W, HEK2, SCT1, YPK3, ORC2, TRM7, ICS3, DLS1, PEP8, MTR4, YBR219C, YHL009W-A, LYS21, YIL082W

Systematic name: YLR357W
Product: Rsc2p
